# octanoyl-[acp]:glycine-cleavage-system-H N-octanoyltransferase
KEGG reaction R12428

## Equation
Octanoyl-[acp] + Glycine cleavage system H <=> [Glycine cleavage system H]-N6-octanoyl-L-lysine + Acyl-carrier protein

## Compounds
* Acyl-carrier protein (C00229, HSR)
* Octanoyl-[acp] (C05752, C8H15OSR)
* Glycine cleavage system H (C22157, NH2R)
* [Glycine cleavage system H]-N6-octanoyl-L-lysine (C22159, C8H16NOR)

## Substrate-product pairs
* Acyl-carrier protein / Octanoyl-[acp] (RC00039)

## Pathways
* Lipoic acid metabolism (map00785)
* Metabolic pathways (map01100)
* Biosynthesis of cofactors (map01240)

## Modules
* Lipoic acid biosynthesis, plants and bacteria, octanoyl-ACP => dihydrolipoyl-E2/H (M00881)
* Lipoic acid biosynthesis, eukaryotes, octanoyl-ACP => dihydrolipoyl-H (M00882)
* Lipoic acid biosynthesis, animals and bacteria, octanoyl-ACP => dihydrolipoyl-H => dihydrolipoyl-E2 (M00883)

## Enzymes
* lipoyl(octanoyl) transferase (EC 2.3.1.181)

## Orthologs
* lipoyl(octanoyl) transferase (lipB, K03801): human LIPT2; Arabidopsis AT1G47578, AT4G31050; E. coli lipB
* lipoyl(octanoyl) transferase (lipM, K23734)
* lipoyl(octanoyl) transferase 2 (LIPT2, LIP2, K23735): human LIPT2; budding yeast LIP2; Arabidopsis LIP2
